Organism: Methylococcus capsulatus (strain ATCC 33009 / NCIMB 11132 / Bath)

Sub-pathway: dimethylallyl diphosphate from (2E)-4-hydroxy-3-methylbutenyl diphosphate
Step 1 of 1: 4-hydroxy-3-methylbut-2-enyl diphosphate reductase, gene ispH (MCA1815), UniProt Q607E5, EC 1.17.7.4
  isopentenyl diphosphate + 2 oxidized [2Fe-2S]-[ferredoxin] + H2O = (2E)-4-hydroxy-3-methylbut-2-enyl diphosphate + 2 reduced [2Fe-2S]-[ferredoxin] + 2 H(+) [RHEA:24488]
  dimethylallyl diphosphate + 2 oxidized [2Fe-2S]-[ferredoxin] + H2O = (2E)-4-hydroxy-3-methylbut-2-enyl diphosphate + 2 reduced [2Fe-2S]-[ferredoxin] + 2 H(+) [RHEA:24825]
  Cofactors: [4Fe-4S] cluster
  Evidence for the pathway: by sequence model

Pathway: dimethylallyl diphosphate biosynthesis (isoprenoid biosynthesis) in Methylococcus capsulatus (strain ATCC 33009 / NCIMB 11132 / Bath).
